Pathway: L-threonine biosynthesis
Organism: Shigella boydii serotype 4 (strain Sb227)

Class: Amino-acid biosynthesis

Sub-pathway: L-threonine from L-aspartate
Step 4 of 5: Homoserine kinase, gene thrB (SBO_0002), UniProt Q326L9, EC 2.7.1.39
  L-homoserine + ATP = O-phospho-L-homoserine + ADP + H(+) [RHEA:13985]
  Location: Cytoplasm
  Function: Catalyzes the ATP-dependent phosphorylation of L-homoserine to L-homoserine phosphate.
  Evidence for the pathway: by sequence model
